3-methylsulfanyl-L-aspartate(89)-[ribosomal protein uS12]-hydrogen (cpd42002) in ModelSEED biochemistry

Formed in:
- S-Adenosyl-L-methionine + Donor-H2 + L-aspartate(89)-[ribosomal protein uS12]-methanesulfate <=> L-Methionine + H+ + 5'-Deoxyadenosine + Sulfur-Acceptors + 3-methylsulfanyl-L-aspartate(89)-[ribosomal protein uS12]-hydrogen (rxn50497)
- 2 S-Adenosyl-L-methionine + Donor-H2 + L-aspartate(89)-[ribosomal protein uS12]-hydrogen + [sulfur carrier]-SH <=> S-Adenosyl-homocysteine + L-Methionine + 2 H+ + 5'-Deoxyadenosine + Sulfur-Acceptors + 3-methylsulfanyl-L-aspartate(89)-[ribosomal protein uS12]-hydrogen + [sulfur carrier]-H (rxn50604)